Relations of Homo sapiens EIF4B in PhosphoSitePlus, through Pathway Commons

EIF4B has its phosphorylation controlled by CDK13 [PMID 15071500, 16083285, 16674116, 16763566, 16964243, 17081983 and 52 more]; MAP3K7 [PMID 23312004, 24719451, 27251275, 27281782, 27482120]; MELK [PMID 15071500, 16083285, 16674116, 16763566, 16964243, 17081983 and 52 more]; PIM1 [PMID 17081983, 18220336, 19276368, 19651622, 20044836, 20068231 and 31 more]; RPS6KA1 [PMID 15071500, 16083285, 16674116, 16763566, 16964243, 17924679 and 37 more]; RPS6KB1 [PMID 15071500, 15314020, 16083285, 16286006, 16674116, 16763566 and 36 more].